Organism: Homo sapiens
Cofactors: FAD
EC: 1.3.8.1
Copies in the complex: 4

## Reactions catalysed
Butyryl-CoA + electron-transfer flavoprotein <=> Crotonoyl-CoA + Reduced electron-transfer flavoprotein
Hexanoyl-CoA + electron-transfer flavoprotein => (2E)-Hexenoyl-CoA + Reduced electron-transfer flavoprotein
Isobutyryl-CoA => Methacrylyl-CoA
2-Methylbutyryl-CoA + electron-transfer flavoprotein => Tiglyl-CoA + Reduced electron-transfer flavoprotein
Isovaleryl-CoA + electron-transfer flavoprotein => 3-Methylcrotonyl-CoA + Reduced electron-transfer flavoprotein
Isobutyryl-CoA + electron-transfer flavoprotein => Methacrylyl-CoA + Reduced electron-transfer flavoprotein

Enzyme or complex: Short-chain specific acyl-CoA dehydrogenase, mitochondrial (ACADS, UniProt P16219)